styrene oxide
Canis lupus familiaris, Comparative Toxicogenomics Database, MeSH C013690

Interactions in context:
- CYP3A12 protein promotes the reaction [EPHX1 protein affects the hydrolysis of styrene oxide] (PMID 12051674)
